cis-3-Chloroallyl aldehyde (cpd15064) in ModelSEED biochemistry

formula C3H3ClO, charge 0, mass 90.0; SMILES O=C/C=C\Cl; InChIKey ZSOPPQGHWJVKJB-UPHRSURJSA-N

Synonyms: cis-3-Chloro-2-propenal

KEGG C16348

Formed in:
- cis-3-Chloro-2-propene-1-ol => 2 H+ + cis-3-Chloroallyl aldehyde (rxn06889, EC 1.1.1.1)
- NAD + cis-3-Chloro-2-propene-1-ol <=> NADH + H+ + cis-3-Chloroallyl aldehyde (rxn14089, EC 1.1.1.1)
Consumed in:
- H2O + cis-3-Chloroallyl aldehyde => 3 H+ + cis-3-Chloroacrylic acid (rxn06890, EC 1.2.1.3)